peptidoglycan biosynthesis I ( meso -diaminopimelate containing) (PEPTIDOGLYCANSYN-PWY)

Organism: Pseudomonas aeruginosa PAO1
Source: PAMDB

Proteins:
UDP-N-acetylmuramate:L-alanyl-gamma-D-glutamyl-meso-diaminopimelate ligase (mpl, PA4020); Glutamate racemase (murI, PA4662); UDP-N-acetylmuramoylalanine--D-glutamate ligase (murD, PA4414); D-alanine--D-alanine ligase A (ddlA, PA4201); UDP-N-acetylmuramate--L-alanine ligase (murC, PA4411); UDP-N-acetylglucosamine--N-acetylmuramyl-(pentapeptide) pyrophosphoryl-undecaprenol N-acetylglucosamine transferase (murG, PA4412); UDP-N-acetylmuramoyl-L-alanyl-D-glutamate--2,6-diaminopimelate ligase (murE, PA4417); UDP-N-acetylmuramoyl-tripeptide--D-alanyl-D-alanine ligase (murF, PA4416); D-alanine--D-alanine ligase B (ddlB, PA4410); UDP-N-acetylglucosamine 1-carboxyvinyltransferase (murA, PA4450)

Metabolites:
Hydrogen ion; ADP; ATP; NADPH; NADP+; phosphate; D-Alanine; L-Alanine; phosphoenolpyruvate; L-glutamate; D-glutamate; UDP-N-acetyl-α-D-glucosamine; Meso-2,6-Diaminoheptanedioate; UDP-N-acetyl-α-D-muramate; di-trans,octa-cis-undecaprenyl phosphate; UMP; di-trans,octa-cis-undecaprenyl diphosphate; UDP; UDP-N-acetyl-α-D-muramoyl-L-alanine; UDP-N-acetyl-α-D-glucosamine-enolpyruvate; UDP-N-acetyl-α-D-muramoyl-L-alanyl-D-glutamate; UDP-N-Acetylmuramoyl-L-alanyl-D-glutamyl-meso-2,6-diaminoheptanedioate; UDP-N-acetyl-α-D-muramoyl-L-alanyl-γ-D-glutamyl-meso-2,6-diaminopimeloyl-D-alanyl-D-alanine; undecaprenyldiphospho-N-acetylmuramoyl-L-alanyl-γ-D-glutamyl-meso-2,6-diaminopimeloyl-D-alanyl-D-alanine; ditrans,octacis-undecaprenyldiphospho-N-acetyl-(N-acetylglucosaminyl)muramoyl-L-alanyl-γ-D-glutamyl-meso-2,6-diaminopimeloyl-D-alanyl-D-alanine; a peptidoglycan dimer (meso-diaminopimelate containing); a peptidoglycan with D,D cross-links (meso-diaminopimelate containing)